Serotonin HTR1 group and FOS pathway (part 5 of 5)
Homo sapiens pathway, WikiPathways WP722
Classified as: serotonin signaling pathway

- Craxton A et al. (1975) Impact of psychosocial factors on the conduct of combined drug and psychotherapy research. Br J Psychiatry. PMID 9759836
- Zanke BW et al. (1996) Mammalian mitogen-activated protein kinase pathways are regulated through formation of specific kinase-activator complexes. J Biol Chem. PMID 8939929
- Wiesmann UN et al. (1975) Effect of chloroquine on cultured fibroblasts: release of lysosomal hydrolases and inhibition of their uptake. Biochem Biophys Res Commun. PMID 12498787
- Russell M et al. (1995) Direct interaction between Ras and the kinase domain of mitogen-activated protein kinase kinase kinase (MEKK1). J Biol Chem. PMID 7744823
- Herrick-Davis K et al. (1988) Serotonin 5-HT1D receptors in human prefrontal cortex and caudate: interaction with a GTP binding protein. J Neurochem. PMID 3141589
- Marquet A et al. (1976) Membrane-bound DD-carboxypeptidase and transpeptidase activities from Bacillus megaterium KM at pH 7. General properties, substrate specificity and inhibition by beta-lactam antibiotics. Eur J Biochem. PMID 10196167
- Jacquet E et al. (1992) A mouse CDC25-like product enhances the formation of the active GTP complex of human ras p21 and Saccharomyces cerevisiae RAS2 proteins. J Biol Chem. PMID 1447167
- Prasad HC et al. (2005) Human serotonin transporter variants display altered sensitivity to protein kinase G and p38 mitogen-activated protein kinase. Proc Natl Acad Sci U S A. PMID 16055563
- Gao T et al. (2001) The carboxyl terminus of protein kinase c provides a switch to regulate its interaction with the phosphoinositide-dependent kinase, PDK-1. J Biol Chem. PMID 11376011
- Zhu CB et al. (2004) Adenosine receptor, protein kinase G, and p38 mitogen-activated protein kinase-dependent up-regulation of serotonin transporters involves both transporter trafficking and activation. Mol Pharmacol. PMID 15155839
- Sang N et al. (2003) MAPK signaling up-regulates the activity of hypoxia-inducible factors by its effects on p300. J Biol Chem. PMID 12588875
- Harkness J (1975) Why urinalysis? Cent Afr J Med. PMID 10636870
- Brunet A et al. (1975) Evidence for histidine as another functional group of delta-aminolevulinic acid dehydratase from beef liver. Biochem Biophys Res Commun. PMID 9927426
- Chu CT et al. (2004) Oxidative neuronal injury. The dark side of ERK1/2. Eur J Biochem. PMID 15153095
- Simon SA et al. (1975) Phase changes induced by cyclopropane of phosphatidylserine bilayers in the presence and absence of calcium. Biochem Biophys Res Commun. PMID 8910314
- Alessandrini A et al. (1996) Mek1 phosphorylation site mutants activate Raf-1 in NIH 3T3 cells. J Biol Chem. PMID 8940180
- Dillon TJ et al. (2003) Ectopic B-Raf expression enhances extracellular signal-regulated kinase (ERK) signaling in T cells and prevents antigen-presenting cell-induced anergy. J Biol Chem. PMID 12855697
- Chen KD et al. (1998) Involvement of p38 mitogen-activated protein kinase signaling pathway in the rapid induction of the 78-kDa glucose-regulated protein in 9L rat brain tumor cells. J Biol Chem. PMID 9422727
- Knebel A et al. (2001) A novel method to identify protein kinase substrates: eEF2 kinase is phosphorylated and inhibited by SAPK4/p38delta. EMBO J. PMID 11500363
- Coxon PY et al. (1975) Maturation of the adrenal medulla--IV. Effects of morphine. Biochem Pharmacol. PMID 14499342
- Parys JB et al. (1996) Mechanisms responsible for quantal Ca2+ release from inositol trisphosphate-sensitive calcium stores. Pflugers Arch. PMID 8765993
- Vuong H et al. (2000) Phorbol ester-induced expression of airway squamous cell differentiation marker, SPRR1B, is regulated by protein kinase Cdelta /Ras/MEKK1/MKK1-dependent/AP-1 signal transduction pathway. J Biol Chem. PMID 10918063
- Schäfer C et al. (1998) A role for the p38 mitogen-activated protein kinase/Hsp 27 pathway in cholecystokinin-induced changes in the actin cytoskeleton in rat pancreatic acini. J Biol Chem. PMID 9727040
- Savchenko V et al. (2003) Cell surface trafficking of the antidepressant-sensitive norepinephrine transporter revealed with an ectodomain antibody. Mol Cell Neurosci. PMID 14697674
- Miner LH et al. (2003) Ultrastructural localization of the norepinephrine transporter in superficial and deep layers of the rat prelimbic prefrontal cortex and its spatial relationship to probable dopamine terminals. J Comp Neurol. PMID 14566944
- Meisler MH (1975) Inhibition of human liver beta-galactosidases and beta-glucosidase by n-bromoacetyl-beta-D-galactosylamine. Biochim Biophys Acta. PMID 10951185
- Jo Y et al. (2005) Involvement of protein kinase C and cyclic adenosine 3',5'-monophosphate-dependent kinase in steroidogenic acute regulatory protein expression and steroid biosynthesis in Leydig cells. Biol Reprod. PMID 15814901
- Lin J et al. (2001) Identification of the minimal tyrosine residues required for linker for activation of T cell function. J Biol Chem. PMID 11395491
- Neufeld B et al. (1976) Micellar solubilization of fatty acids in aqueous media containing bile salts and phospholipids. Br J Nutr. PMID 10781029
- Fagan A (1976) Government freezes administrators' salaries. Dimens Health Serv. PMID 10747974
- Gnesutta N et al. (2001) Cloning and characterization of mouse UBPy, a deubiquitinating enzyme that interacts with the ras guanine nucleotide exchange factor CDC25(Mm)/Ras-GRF1. J Biol Chem. PMID 11500497
- Kimoto M et al. (2002) Anti-(Raf-1) RNA aptamers that inhibit Ras-induced Raf-1 activation. Eur J Biochem. PMID 11856330
- Hindley A et al. (2002) Extracellular signal regulated kinase (ERK)/mitogen activated protein kinase (MAPK)-independent functions of Raf kinases. J Cell Sci. PMID 11950876
- Read MA et al. (1997) Tumor necrosis factor alpha-induced E-selectin expression is activated by the nuclear factor-kappaB and c-JUN N-terminal kinase/p38 mitogen-activated protein kinase pathways. J Biol Chem. PMID 9006914
- Yamashita S et al. (2000) CalDAG-GEFIII activation of Ras, R-ras, and Rap1. J Biol Chem. PMID 10835426
- Sung JY et al. (1975) Kinetic and spectral studies of type I and type II compounds with rat hepatic microsomes in the presence of the major metabolite of diphenylhydantoin. Drug Metab Dispos. PMID 11278709
- Yamauchi J et al. (1997) Activation of p38 mitogen-activated protein kinase by signaling through G protein-coupled receptors. Involvement of Gbetagamma and Galphaq/11 subunits. J Biol Chem. PMID 9346921
- Palmedo G et al. (2004) The T1796A mutation of the BRAF gene is absent in Spitz nevi. J Cutan Pathol. PMID 14984580
- Biondi RM et al. (2002) High resolution crystal structure of the human PDK1 catalytic domain defines the regulatory phosphopeptide docking site. EMBO J. PMID 12169624
- Pomerance M et al. (1976) Quantitative fractionation of alkaline phosphatase isoenzymes according to their thermostability. Clin Chem. PMID 11006268
- Hatakeyama M et al. (2004) Transformation potency of ErbB heterodimer signaling is determined by B-Raf kinase. Oncogene. PMID 15064721
- Greene EL et al. (2000) 5-HT(2A) receptors stimulate mitogen-activated protein kinase via H(2)O(2) generation in rat renal mesangial cells. Am J Physiol Renal Physiol. PMID 10751227
- Engel K et al. (1975) Trypsin-catalyzed activation of aspartase. Biochem Biophys Res Commun. PMID 7592979
- Levy RA et al. (1975) Geographical and electrical features of large neurons in Limulus abdominal ganglia. Comp Biochem Physiol A Comp Physiol. PMID 10827000
- Job C et al. (1998) Calcium and protein kinase C regulate the actin cytoskeleton in the synaptic terminal of retinal bipolar cells. J Cell Biol. PMID 9852158
- Siegel RC et al. (1975) LYSYL oxidase dependent synthesis of a collagen cross-link containing histidine. Biochem Biophys Res Commun. PMID 9139689
- Steiner JA et al. (2008) Going with the flow: trafficking-dependent and -independent regulation of serotonin transport. Traffic. PMID 18445122
- Liss E et al. (1975) The distribution and elimination of radioactivity in the rat after administration of 14C-4-acetamidophenyl-2-acetoxybenzoate (benorylate). Arzneimittelforschung. PMID 11297525
- Roy SK et al. (2002) MEKK1 plays a critical role in activating the transcription factor C/EBP-beta-dependent gene expression in response to IFN-gamma. Proc Natl Acad Sci U S A. PMID 12048245
- Caloca MJ et al. (2003) Exchange factors of the RasGRP family mediate Ras activation in the Golgi. J Biol Chem. PMID 12782630
- van den Berghe N et al. (1999) Discriminatory residues in Ras and Rap for guanine nucleotide exchange factor recognition. J Biol Chem. PMID 10196191
- Pugazhenthi S et al. (1975) Change in the kinetics of sulphacetamide tissue distribution in Walker tumor-bearing rats. Drug Metab Dispos. PMID 10488088
- Boyarsky BK et al. (1999) Sexual functioning in depressed outpatients taking mirtazapine. Depress Anxiety. PMID 10431683
- Dipace C et al. (2007) Amphetamine induces a calcium/calmodulin-dependent protein kinase II-dependent reduction in norepinephrine transporter surface expression linked to changes in syntaxin 1A/transporter complexes. Mol Pharmacol. PMID 17032905
- Sommers CL et al. (2005) Mutation of the phospholipase C-gamma1-binding site of LAT affects both positive and negative thymocyte selection. J Exp Med. PMID 15795236
- Johnson NL et al. (1996) Signal transduction pathways regulated by mitogen-activated/extracellular response kinase kinase kinase induce cell death. J Biol Chem. PMID 8621725
- Raingeaud J et al. (1996) MKK3- and MKK6-regulated gene expression is mediated by the p38 mitogen-activated protein kinase signal transduction pathway. Mol Cell Biol. PMID 8622669
- Song KS et al. (1975) Uptake and disposition of aldrin and dieldrin by isolated perfused rabbit lung. Drug Metab Dispos. PMID 12690113
- Hetman M et al. (1976) Micellar solubilization of fatty acids in aqueous media containing bile salts and phospholipids. Br J Nutr. PMID 12393899
- Browne DT et al. (1975) Formation of non-amidine products in the chemical modification of horse liver alcohol dehydrogenase with imido esters. Biochem Biophys Res Commun. PMID 11751459
- Oh-hora M et al. (2003) Requirement for Ras guanine nucleotide releasing protein 3 in coupling phospholipase C-gamma2 to Ras in B cell receptor signaling. J Exp Med. PMID 14676298
- Schwarcz R et al. (1976) Adenylate cyclase activity in chick retina. Gen Pharmacol. PMID 11839761
- Lova P et al. (2004) Contribution of protease-activated receptors 1 and 4 and glycoprotein Ib-IX-V in the G(i)-independent activation of platelet Rap1B by thrombin. J Biol Chem. PMID 15078882
- Lee YN et al. (2004) G alpha 13 signals via p115RhoGEF cascades regulating JNK1 and primitive endoderm formation. J Biol Chem. PMID 15492006
- Li Q et al. (1997) Fluoxetine gradually increases [125I]DOI-labelled 5-HT2A/2C receptors in the hypothalamus without changing the levels of Gq- and G11-proteins. Brain Res. PMID 9439849
- Chen J et al. (1995) A region of adenylyl cyclase 2 critical for regulation by G protein beta gamma subunits. Science. PMID 7761832
- Katagiri K et al. (2004) Rap1-mediated lymphocyte function-associated antigen-1 activation by the T cell antigen receptor is dependent on phospholipase C-gamma1. J Biol Chem. PMID 14702343
- Liprando LA et al. (2004) Ultrastructural interactions between terminals expressing the norepinephrine transporter and dopamine neurons in the rat and monkey ventral tegmental area. Synapse. PMID 15103690
- Alessi DR et al. (1995) PD 098059 is a specific inhibitor of the activation of mitogen-activated protein kinase kinase in vitro and in vivo. J Biol Chem. PMID 7499206
- Kartha S et al. (1999) Partial characterization of a novel mitogen-activated protein kinase/extracellular signal-regulated kinase activator in airway smooth-muscle cells. Am J Respir Cell Mol Biol. PMID 10226075
- Gendron FP et al. (1975) Changes in plasma glucose and liver glycogen following the administration of gluconeogenic precursors to the starving fowl. Comp Biochem Physiol A Comp Physiol. PMID 12529254
- Morgan MA et al. (1975) [Kinetics and mechanism of action of horseradish peroxidase in the reaction of dioxyfumaric acid oxidation with atmospheric oxygen] Biokhimiia. PMID 11238126
- Sung U et al. (2003) A regulated interaction of syntaxin 1A with the antidepressant-sensitive norepinephrine transporter establishes catecholamine clearance capacity. J Neurosci. PMID 12629174
- Hirasawa N et al. (1975) Delineation of the intimate details of the backbone conformation of pyridine nucleotide coenzymes in aqueous solution. Biochem Biophys Res Commun. PMID 11496823
- Umenishi F et al. (2003) Hypertonicity-induced aquaporin-1 (AQP1) expression is mediated by the activation of MAPK pathways and hypertonicity-responsive element in the AQP1 gene. J Biol Chem. PMID 12600999
- Hogan A et al. (2001) Interaction of gamma 1-syntrophin with diacylglycerol kinase-zeta. Regulation of nuclear localization by PDZ interactions. J Biol Chem. PMID 11352924
- Nakano A et al. (1975) The crustacean cuticle--III. Composition of the individual layers in Cancer pagurus cuticle. Comp Biochem Physiol A Comp Physiol. PMID 10666409
- Hu MC et al. (1975) The effect of host adrenalectomy on the physiology of Trypanosoma rhodesiense. Comp Biochem Physiol A Comp Physiol. PMID 10066767
- Tao J et al. (1975) Editorial: Bronchiectasis today. Br Med J. PMID 8900202
- Gubina E et al. (2001) betac cytokine receptor-induced stimulation of cAMP response element binding protein phosphorylation requires protein kinase C in myeloid cells: a novel cytokine signal transduction cascade. J Immunol. PMID 11591753
- Yamamori B et al. (1995) Purification of a Ras-dependent mitogen-activated protein kinase kinase kinase from bovine brain cytosol and its identification as a complex of B-Raf and 14-3-3 proteins. J Biol Chem. PMID 7744815
- Smith RJ et al. (1975) Glycerol inhibition of purified and chromatin-associated mouse liver hepatoma RNA polymerase II activity. Biochem Biophys Res Commun. PMID 10463587
- Meyer-ter-Vehn T et al. (1975) Reduced glutathione--a comparative study of erythrocytes from various species of marsupials in Australia. Comp Biochem Physiol A Comp Physiol. PMID 10747974
- Papin C et al. (1998) Modulation of kinase activity and oncogenic properties by alternative splicing reveals a novel regulatory mechanism for B-Raf. J Biol Chem. PMID 9733801
- Ogihara T et al. (2003) p38 MAPK is involved in activin A- and hepatocyte growth factor-mediated expression of pro-endocrine gene neurogenin 3 in AR42J-B13 cells. J Biol Chem. PMID 12670941
- Jelinek T et al. (1996) Ras-induced activation of Raf-1 is dependent on tyrosine phosphorylation. Mol Cell Biol. PMID 8622647
- Linton SP et al. (1976) Blood sugar and beta-blockers. Br Med J. PMID 11031
- Reuther GW et al. (2002) RasGRP4 is a novel Ras activator isolated from acute myeloid leukemia. J Biol Chem. PMID 11880369
- Winston BW et al. (1997) Activation of p38mapk, MKK3, and MKK4 by TNF-alpha in mouse bone marrow-derived macrophages. J Immunol. PMID 9379049
- Bemski G (1975) Study of the heat treatment of hemoglobin by means of spin labels. Biochem Biophys Res Commun. PMID 12145292
- Roberts EC et al. (2002) Distinct cell cycle timing requirements for extracellular signal-regulated kinase and phosphoinositide 3-kinase signaling pathways in somatic cell mitosis. Mol Cell Biol. PMID 12242299
- Garcia J et al. (2001) Thrombopoietin-mediated sustained activation of extracellular signal-regulated kinase in UT7-Mpl cells requires both Ras-Raf-1- and Rap1-B-Raf-dependent pathways. Mol Cell Biol. PMID 11283246
- Zhang BH et al. (2000) Activation of B-Raf kinase requires phosphorylation of the conserved residues Thr598 and Ser601. EMBO J. PMID 11032810
- Kaznacheyeva E et al. (1998) Single-channel properties of inositol (1,4,5)-trisphosphate receptor heterologously expressed in HEK-293 cells. J Gen Physiol. PMID 9607940
- Caivano M et al. (1975) Oxidative biotransformation of 2-acetylaminofluorene in fetal and placental tissues of humans and monkeys. Correlations with aryl hydrocarbon hydroxylase activities. Drug Metab Dispos. PMID 10706690
- Avdi NJ et al. (1996) Activation of MEKK by formyl-methionyl-leucyl-phenylalanine in human neutrophils. Mapping pathways for mitogen-activated protein kinase activation. J Biol Chem. PMID 8969228
- Doublet MO et al. (1975) Investigations on the kinetic mechanism of octopine dehydrogenase. 1. Steady-state kinetics. Eur J Biochem. PMID 12239223
- Janknecht R et al. (1997) Convergence of MAP kinase pathways on the ternary complex factor Sap-1a. EMBO J. PMID 9130707
- Castle AG et al. (1976) Evidence against tubulin--actin homology. FEBS Lett. PMID 11053438
- Yoshimura K et al. (2000) Carbachol-induced [Ca2+]i increase, but not activation of protein kinase C, stimulates exocytosis in rat parotid acini. J Physiol. PMID 10713965
- Buchsbaum R et al. (1996) The N-terminal pleckstrin, coiled-coil, and IQ domains of the exchange factor Ras-GRF act cooperatively to facilitate activation by calcium. Mol Cell Biol. PMID 8756648
- Mo Y et al. (2001) Crystal structure of a ternary SAP-1/SRF/c-fos SRE DNA complex. J Mol Biol. PMID 11846562
- Grambihler A et al. (2003) cFLIP-L inhibits p38 MAPK activation: an additional anti-apoptotic mechanism in bile acid-mediated apoptosis. J Biol Chem. PMID 12746452
- Barnier JV et al. (1995) The mouse B-raf gene encodes multiple protein isoforms with tissue-specific expression. J Biol Chem. PMID 7559496
- Jayanthi LD et al. (2005) Evidence for biphasic effects of protein kinase C on serotonin transporter function, endocytosis, and phosphorylation. Mol Pharmacol. PMID 15774771
- Coxon PY et al. (1975) Formate assay in body fluids: application in methanol poisoning. Biochem Med. PMID 14499342
- Vermeulen L et al. (1975) A Specific effect of external ATP on the permeability of transformed 3T3 cells. Biochem Biophys Res Commun. PMID 12628924
- Nair VD et al. (2003) Agonist-specific transactivation of phosphoinositide 3-kinase signaling pathway mediated by the dopamine D2 receptor. J Biol Chem. PMID 12970364
- Enarsson M et al. (1975) Isolation and purification of cytokinin binding protein from tobacco leaves by affinity column chromatography. Biochem Biophys Res Commun. PMID 12496361
- De Smedt H et al. (1995) [Molecular and functional diversity of inositol triphosphate-induced Ca(2+) release] Verh K Acad Geneeskd Belg. PMID 8571671
- Guillet-Deniau I et al. (1997) Identification and localization of a skeletal muscle secrotonin 5-HT2A receptor coupled to the Jak/STAT pathway. J Biol Chem. PMID 9169451
- Syu LJ et al. (1997) Inducible expression of a mutant form of MEK1 in Swiss 3T3 cells. J Cell Biochem. PMID 9361191
- Raymond JR et al. (2001) Multiplicity of mechanisms of serotonin receptor signal transduction. Pharmacol Ther. PMID 11916537
- Zhang J et al. (1995) Sequestration of a G-protein beta gamma subunit or ADP-ribosylation of Rho can inhibit thrombin-induced activation of platelet phosphoinositide 3-kinases. J Biol Chem. PMID 7896797
- Budnik LT et al. (2003) Lysophosphatidic acid signals through mitogen-activated protein kinase-extracellular signal regulated kinase in ovarian theca cells expressing the LPA1/edg2-receptor: involvement of a nonclassical pathway? Mol Endocrinol. PMID 12730329
- Rubin BA et al. (1975) [Adenine and pyridine nucleotides in forms of Verticillium dahliae Kleb. differing in pathogenicity] Dokl Akad Nauk SSSR. PMID 12226077
- Kyriakis JM et al. (1975) Trypsin-catalyzed activation of aspartase. Biochem Biophys Res Commun. PMID 8798679
- Parra M et al. (2000) The cJun N-terminal kinase (JNK) signaling pathway mediates induction of urokinase-type plasminogen activator (uPA) by the alkylating agent MNNG. Blood. PMID 10942386
- Malaspina A et al. (1975) Identification and urinary excretion of p-chlorophenoxyacetamide, a metabolite of iproclozide, in humans. Drug Metab Dispos. PMID 11080204
- Tokunou T et al. (1975) Differential production of interferon and lymphotoxin by human tonsil lymphocytes. Cell Immunol. PMID 11701463
- Ishizuka T et al. (1975) Comparative biotransformation of triflubazam in rats, dogs, and monkeys. Drug Metab Dispos. PMID 11490018
- Singh LP et al. (2001) Hexosamine-induced fibronectin protein synthesis in mesangial cells is associated with increases in cAMP responsive element binding (CREB) phosphorylation and nuclear CREB: the involvement of protein kinases A and C. Diabetes. PMID 11574420
- Jayaraman T et al. (1996) Regulation of the inositol 1,4,5-trisphosphate receptor by tyrosine phosphorylation. Science. PMID 8633244
- Tamminga CA et al. . PMID 12361670
- Alexandru E et al. (1977) [3 cases of osteogenesis imperfecta of the Vrolik type] Rev Pediatr Obstet Ginecol Pediatr. PMID 406657
- Enslen H et al. (1998) Selective activation of p38 mitogen-activated protein (MAP) kinase isoforms by the MAP kinase kinases MKK3 and MKK6. J Biol Chem. PMID 9430721
- Quilliam LA et al. (1996) Involvement of the switch 2 domain of Ras in its interaction with guanine nucleotide exchange factors. J Biol Chem. PMID 8626650
- Trushin SA et al. (2003) Protein kinase Calpha (PKCalpha) acts upstream of PKCtheta to activate IkappaB kinase and NF-kappaB in T lymphocytes. Mol Cell Biol. PMID 12972622
- Toki S et al. (2001) Guanine nucleotide exchange factors CalDAG-GEFI and CalDAG-GEFII are colocalized in striatal projection neurons. J Comp Neurol. PMID 11503142
- Maizels ET et al. (1975) Letter: Ocular reactions to beta-blocking drugs. Br Med J. PMID 11328854
- Funakoshi Y et al. (1975) Identification of "big" human placental lactogen in placenta and serum. Endocrinology. PMID 11907026
- Mizutani S et al. (2001) Involvement of B-Raf in Ras-induced Raf-1 activation. FEBS Lett. PMID 11696358
- Cameron AM et al. (1995) Immunophilin FK506 binding protein associated with inositol 1,4,5-trisphosphate receptor modulates calcium flux. Proc Natl Acad Sci U S A. PMID 7533300
- Chan AS et al. (2000) Regulation of c-Jun N-terminal kinase by the ORL(1) receptor through multiple G proteins. J Pharmacol Exp Ther. PMID 11082445
- Vossler MR et al. (1997) cAMP activates MAP kinase and Elk-1 through a B-Raf- and Rap1-dependent pathway. Cell. PMID 9094716
- Ryder JW et al. (1975) Utilization of ammonia for tryptophan synthesis. Biochem Biophys Res Commun. PMID 10625698
- Tokunou T et al. (1975) Effect of a single administration of testosterone on the immune response and lymphoid tissues in mice. Cell Immunol. PMID 11701463
- Mazei-Robison MS et al. (2008) Anomalous dopamine release associated with a human dopamine transporter coding variant. J Neurosci. PMID 18614672
- Yamauchi J et al. (2001) Parallel regulation of mitogen-activated protein kinase kinase 3 (MKK3) and MKK6 in Gq-signaling cascade. J Biol Chem. PMID 11304531
- Guo FF et al. (2001) A CalDAG-GEFI/Rap1/B-Raf cassette couples M(1) muscarinic acetylcholine receptors to the activation of ERK1/2. J Biol Chem. PMID 11292831
- Most P et al. (1976) Trans-synaptic regulation of the development of end organ innervation by sympathetic neurons. Brain Res. PMID 12960148
- Smith JL et al. (1975) Order and disorder at hospital meetings. Dimens Health Serv. PMID 12896977
- Winzen R et al. (1999) The p38 MAP kinase pathway signals for cytokine-induced mRNA stabilization via MAP kinase-activated protein kinase 2 and an AU-rich region-targeted mechanism. EMBO J. PMID 10487749
- Yamauchi J et al. (1997) C-terminal mutation of G protein beta subunit affects differentially extracellular signal-regulated kinase and c-Jun N-terminal kinase pathways in human embryonal kidney 293 cells. J Biol Chem. PMID 9065414
- Cobb MH et al. (1995) How MAP kinases are regulated. J Biol Chem. PMID 7797459
- Funakoshi Y et al. (1975) Problems with practolol. Drugs. PMID 11907026
- Zhu CB et al. (2006) The proinflammatory cytokines interleukin-1beta and tumor necrosis factor-alpha activate serotonin transporters. Neuropsychopharmacology. PMID 16452991
- Ratner NA et al. (1975) Problems of the pathogenesis, clinics, and therapy of panarteritis of the aorta and its branches. Cor Vasa. PMID 12495932
- Rishal I et al. (2003) Na+ promotes the dissociation between Galpha GDP and Gbeta gamma, activating G protein-gated K+ channels. J Biol Chem. PMID 12488455
- Gosmanov AR et al. (1975) The dependence of tryptamine excretion on urinary pH. Clin Chim Acta. PMID 12225966
- Lim CP et al. (2001) Regulation of Stat3 activation by MEK kinase 1. J Biol Chem. PMID 11278353
- Fothergill GA et al. (1975) Bufuralol, a new beta-adrenoceptor blocking agent. Experientia. PMID 11416000
- Piera MJ et al. (1995) Lack of efficacy of 5-HT2A receptor antagonists to reduce brain damage after 3 minutes of transient global cerebral ischaemia in gerbils. Fundam Clin Pharmacol. PMID 8808177
- Berruti G (2000) A novel rap1/B-Raf/14-3-3 theta protein complex is formed in vivo during the morphogenetic differentiation of postmeiotic male germ cells. Exp Cell Res. PMID 10854065
- Wang X et al. (2001) Regulation of elongation factor 2 kinase by p90(RSK1) and p70 S6 kinase. EMBO J. PMID 11500364
- Bakovic M et al. (1975) Differential production of interferon and lymphotoxin by human tonsil lymphocytes. Cell Immunol. PMID 12584202
- Barberis L et al. (2000) Distinct roles of the adaptor protein Shc and focal adhesion kinase in integrin signaling to ERK. J Biol Chem. PMID 10976102
- (1976) Report of the first hemispheric meeting on meningococcal disease. Bull Pan Am Health Organ. PMID 10477597
- Ni CW et al. (2004) Interleukin-6-induced JAK2/STAT3 signaling pathway in endothelial cells is suppressed by hemodynamic flow. Am J Physiol Cell Physiol. PMID 15151905
- Karin M (1995) The regulation of AP-1 activity by mitogen-activated protein kinases. J Biol Chem. PMID 7622446
- Charvet C et al. (1975) Evidence of tandem duplication of genes in a merodiploid region of Pneumococcal mutants resistant to sulfonamide. Genetics. PMID 11859076
- Liu Y et al. (2007) An essential role for RasGRP1 in mast cell function and IgE-mediated allergic response. J Exp Med. PMID 17190838
- Inoue H et al. (2001) A Drosophila MAPKKK, D-MEKK1, mediates stress responses through activation of p38 MAPK. EMBO J. PMID 11574474
- Narita M et al. (2001) [The involvement of phosphoinositide 3-kinase (PI3-Kinase) and phospholipase C gamma (PLC gamma) pathway in the morphine-induced supraspinal antinociception in the mouse] Nihon Shinkei Seishin Yakurigaku Zasshi. PMID 11400324
- Hahn MK et al. (2007) The functional impact of SLC6 transporter genetic variation. Annu Rev Pharmacol Toxicol. PMID 17067279
- Wang L et al. (2000) Gi-mediated translocation of GLUT4 is independent of p85/p110alpha and p110gamma phosphoinositide 3-kinases but might involve the activation of Akt kinase. Biochem J. PMID 10642513
- Ebinu JO et al. (2000) RasGRP links T-cell receptor signaling to Ras. Blood. PMID 10807788
- Bagnato C et al. (2003) Overexpression of diacylglycerol acyltransferase-1 reduces phospholipid synthesis, proliferation, and invasiveness in simian virus 40-transformed human lung fibroblasts. J Biol Chem. PMID 14557275
- Bai Y et al. (2004) Crucial role of phospholipase Cepsilon in chemical carcinogen-induced skin tumor development. Cancer Res. PMID 15604236
- Imada-Shirakata Y et al. (1997) Serotonin activates electrolyte transport via 5-HT2A receptor in rat colonic crypt cells. Biochem Biophys Res Commun. PMID 9016798
- Xu S et al. (1997) Differential regulation of mitogen-activated protein/ERK kinase (MEK)1 and MEK2 and activation by a Ras-independent mechanism. Mol Endocrinol. PMID 9328344
- MacKeigan JP et al. (1975) Nitrosation of phenacetin. Formation of N-nitroso-2-nitro-4-ethoxyacetanilide as an unstable product of the nitrosation in dilute aqueous-acidic solution. Arzneimittelforschung. PMID 11038347
- Durham PL et al. (1997) Repression of the calcitonin gene-related peptide promoter by 5-HT1 receptor activation. J Neurosci. PMID 9391009
- Okada T et al. (1996) Post-translational modification of H-Ras is required for activation of, but not for association with, B-Raf. J Biol Chem. PMID 8617731
- Cárdenas C et al. (2004) Depolarization of skeletal muscle cells induces phosphorylation of cAMP response element binding protein via calcium and protein kinase Calpha. J Biol Chem. PMID 15262987
- van Horck FP et al. (2001) Characterization of p190RhoGEF, a RhoA-specific guanine nucleotide exchange factor that interacts with microtubules. J Biol Chem. PMID 11058585
- Blank JL et al. (1996) Molecular cloning of mitogen-activated protein/ERK kinase kinases (MEKK) 2 and 3. Regulation of sequential phosphorylation pathways involving mitogen-activated protein kinase and c-Jun kinase. J Biol Chem. PMID 8621389
- Deng J et al. (2000) Induction of cell cornification and enhanced squamous-cell marker SPRR1 gene expression by phorbol ester are regulated by different signaling pathways in human conducting airway epithelial cells. Am J Respir Cell Mol Biol. PMID 10783132
- Cox DA et al. (1996) Neomycin selectively inhibits 5-hydroxytryptamine-induced contraction in the guinea pig trachea. J Pharmacol Exp Ther. PMID 8627578
- Carneiro AM et al. (2006) Serotonin-, protein kinase C-, and Hic-5-associated redistribution of the platelet serotonin transporter. J Biol Chem. PMID 16803896
- Soroka V et al. (1975) An oxygen dependent current in Aplysia neurons: an approach to the question of cellular hypoxic adaptation. Comp Biochem Physiol A Comp Physiol. PMID 11983682
- Krugmann S et al. (2002) Mechanism of the regulation of type IB phosphoinositide 3OH-kinase byG-protein betagamma subunits. Biochem J. PMID 11879201
- Damjanoska KJ et al. (2003) Chronic fluoxetine differentially affects 5-hydroxytryptamine (2A) receptor signaling in frontal cortex, oxytocin- and corticotropin-releasing factor-containing neurons in rat paraventricular nucleus. J Pharmacol Exp Ther. PMID 12721328
- Serrano CJ et al. (2005) A new tyrosine phosphorylation site in PLC gamma 1: the role of tyrosine 775 in immune receptor signaling. J Immunol. PMID 15879121
- Bergmeier W et al. (2007) Mice lacking the signaling molecule CalDAG-GEFI represent a model for leukocyte adhesion deficiency type III. J Clin Invest. PMID 17492052
- Sossey-Alaoui K et al. (2005) WAVE3-mediated cell migration and lamellipodia formation are regulated downstream of phosphatidylinositol 3-kinase. J Biol Chem. PMID 15826941
- Nomura M et al. (2001) Mitogen- and stress-activated protein kinase 1 mediates activation of Akt by ultraviolet B irradiation. J Biol Chem. PMID 11350959
- Newman-Tancredi A et al. (2002) Antibody capture assay reveals bell-shaped concentration-response isotherms for h5-HT(1A) receptor-mediated Galpha(i3) activation: conformational selection by high-efficacy agonists, and relationship to trafficking of receptor signaling. Mol Pharmacol. PMID 12181435
- Franke B et al. (2000) Sequential regulation of the small GTPase Rap1 in human platelets. Mol Cell Biol. PMID 10629034
- Tocco DJ et al. (1975) Physiological disposition and metabolism of 5-(2',4'-difluorophenyl)salicyclic acid, a new salicylate. Drug Metab Dispos. PMID 9642252
- Hattori R et al. (2001) Role of STAT3 in ischemic preconditioning. J Mol Cell Cardiol. PMID 11708838
- Shiraishi M et al. (1975) Effect of chloroquine on cultured fibroblasts: release of lysosomal hydrolases and inhibition of their uptake. Biochem Biophys Res Commun. PMID 10711350
- Goel R et al. (2004) Alpha-thrombin-mediated phosphatidylinositol 3-kinase activation through release of Gbetagamma dimers from Galphaq and Galphai2. J Biol Chem. PMID 14668344
- Volpicelli-Daley LA et al. (2003) Altered striatal function and muscarinic cholinergic receptors in acetylcholinesterase knockout mice. Mol Pharmacol. PMID 14645660
- Dougalis A et al. (2004) The sleep inducing brain lipid cis-oleamide (cOA) does not modulate serotonergic transmission in the CA1 pyramidal neurons of the hippocampus in vitro. Neuropharmacology. PMID 14654098
- Platanias LC et al. (1975) Comparative studies of parasympatholytic drugs on stomach (double blind test) and analysis of relation between gastric form and tonus. Arzneimittelforschung. PMID 12623839
- Zhu CB et al. (2005) p38 MAPK activation elevates serotonin transport activity via a trafficking-independent, protein phosphatase 2A-dependent process. J Biol Chem. PMID 15728187
- Deak M et al. (1998) Mitogen- and stress-activated protein kinase-1 (MSK1) is directly activated by MAPK and SAPK2/p38, and may mediate activation of CREB. EMBO J. PMID 9687510
- Gum RJ et al. (2003) Antisense protein tyrosine phosphatase 1B reverses activation of p38 mitogen-activated protein kinase in liver of ob/ob mice. Mol Endocrinol. PMID 12649327
- Vanlingen S et al. (2001) Modulation of inositol 1,4,5-trisphosphate binding to the various inositol 1,4,5-trisphosphate receptor isoforms by thimerosal and cyclic ADP-ribose. Biochem Pharmacol. PMID 11274965
- Oxford GS et al. (2004) GoLoco motif peptides as probes of Galpha subunit specificity in coupling of G-protein-coupled receptors to ion channels. Methods Enzymol. PMID 15488193
- Tao FC et al. (2000) Inositol (1,4,5)trisphosphate metabolism and enhanced calcium mobilization in airway smooth muscle of hyperresponsive rats. Am J Respir Cell Mol Biol. PMID 11017917
- Ninomiya H et al. (2002) Enhanced IPC by activation of pertussis toxin-sensitive and -insensitive G protein-coupled purinoceptors. Am J Physiol Heart Circ Physiol. PMID 11959661
- Karandikar M et al. (2000) MEKK1 binds raf-1 and the ERK2 cascade components. J Biol Chem. PMID 10969079
- Hetman M et al. (1975) D-glucose-6-phosphate dehydrogenase (Entner-Doudoroff enzyme) from Pseudomonas fluorescens. Purification, properties and regulation. Eur J Biochem. PMID 12393899
- Huber M et al. (2000) Thapsigargin-induced degranulation of mast cells is dependent on transient activation of phosphatidylinositol-3 kinase. J Immunol. PMID 10861044
- Dave KC et al. (1976) Adrenoreceptors of the guinea-pig urinary bladder. Br J Pharmacol. PMID 9528766